plumbagin
Mus musculus, Comparative Toxicogenomics Database, MeSH C014758

Plumbagin results in increased activity of protein:
- Casp3, Casp8, Casp9 (PMID 20576514)

Plumbagin results in increased phosphorylation of protein:
- Mapk1, Mapk3 (PMID 20576514)

Plumbagin results in increased expression of mRNA:
- Fas (PMID 20576514)

Plumbagin results in increased expression of protein:
- Fas (PMID 20576514)

Interactions in context:
- Acetylcysteine inhibits the reaction [plumbagin results in increased activity of CASP8 protein] (PMID 20576514)
- Acetylcysteine inhibits the reaction [plumbagin results in increased activity of CASP9 protein] (PMID 20576514)
- plumbagin inhibits the reaction [IFNG protein results in increased abundance of Nitrites] (PMID 23942037)
- PER2 protein mutant form results in decreased susceptibility to plumbagin (PMID 25628599)

Effects on cell and tissue processes:
- PER2 protein mutant form inhibits the reaction [plumbagin results in increased cell death], in Embryo, Mammalian, Fibroblasts (PMID 25628599)
- [PER2 protein mutant form results in decreased susceptibility to plumbagin] which results in decreased cell death, in Embryo, Mammalian, Fibroblasts (PMID 25628599)
- plumbagin results in increased cell death, in Embryo, Mammalian, Fibroblasts (PMID 25628599)
- plumbagin results in increased positive regulation of cell death, in Microglia, Cell Line (PMID 23942037)
- plumbagin inhibits the reaction [Lipopolysaccharides results in increased positive regulation of nitric oxide biosynthetic process], in Microglia, Cell Line (PMID 23942037)
